Reaction: D-glyceraldehyde 3-phosphate + NADP(+) + phosphate = 1,3-diphosphateglycerate + NADPH
Not balanced or not checked.
Compounds:
- D-glyceraldehyde 3-phosphate (MNXM1372045; chebi:59776), C3H5O6P, charge -2, SMILES O=C[C@H](O)COP(=O)([O-])[O-]
- NADP(+) (MNXM5; chebi:58349), C21H25N7O17P3, charge -3, SMILES NC(=O)C1=CC=C[N+]([C@@H]2O[C@H](COP(=O)([O-])OP(=O)([O-])OC[C@H]3O[C@@H](N4C=NC5=C4N=CN=C5N)[C@H](OP(=O)([O-])[O-])[C@@H]3O)[C@@H](O)[C@H]2O)=C1
- phosphate (MNXM9; chebi:43474), HO4P, charge -2, SMILES [H]OP(=O)([O-])[O-]
- 1,3-diphosphateglycerate (MNXM179158; seedM:cpd29946)
- NADPH (MNXM738702; chebi:57783), C21H26N7O17P3, charge -4, SMILES NC(=O)C1=CN([C@@H]2O[C@H](COP(=O)([O-])OP(=O)([O-])OC[C@H]3O[C@@H](N4C=NC5=C4N=CN=C5N)[C@H](OP(=O)([O-])[O-])[C@@H]3O)[C@@H](O)[C@H]2O)C=CC1

The same reaction in each source database:
- ModelSEED: NADP + Phosphate + 2 H+ + Glyceraldehyde3-phosphate = NADPH + 1,3-diphosphateglycerate
- ModelSEED: NADPH + 1,3-diphosphateglycerate = NADP + Phosphate + 2 H+ + Glyceraldehyde3-phosphate

Names: Glyceraldehyde-3-phosphate dehydrogenase (NAD(P)) (phosphorylating)-(NADP); Glyceraldehyde-3-phosphate dehydrogenase (NADP+) (phosphorylating); rxn308_c; rxn12_p; glyceraldehyde-3-phosphate dehydrogenase (NADP(+)) (phosphorylating); glyceraldehyde-3-phosphate dehydrogenase (NAD(P)(+)) (phosphorylating)
EC numbers: 1.2.1.13 (glyceraldehyde-3-phosphate dehydrogenase (NADP(+)) (phosphorylating)); 1.2.1.59 (glyceraldehyde-3-phosphate dehydrogenase (NAD(P)(+)) (phosphorylating))
Source identifiers: ModelSEED rxn33477, ModelSEED rxn33574
MetaNetX MNXR180322
